Equol
Bos taurus, Comparative Toxicogenomics Database, MeSH D060754

Interactions in context:
- Equol inhibits the reaction [ABCG2 protein results in increased transport of 2-amino-1-methyl-6-phenylimidazo(4,5-b)pyridine] (PMID 23652544)

Effects on cell and tissue processes:
- Equol inhibits the reaction [ABCG2 protein results in increased transport], in Kidney, Cell Line (PMID 23652544)
